Organism: Homo sapiens
Source: OmniPath curated transcription factor targets

Targets, with the resources that list them (1):
- TH (tyrosine hydroxylase): CollecTRI, DoRothEA, RegNetwork, TRED, TRRUST; PMID 12670698

Transcription factor: HOXA4 (homeobox A4)
